Regulon: glmS regulon
Organism: Deinococcus geothermalis DSM 11300
Source: RegPrecise 3
Regulator type: RNA regulatory element
Size: 1 genes in 1 operons
Method: comparative genomics reconstruction; positions are relative to the first gene's start codon
Biological process: Amino sugar metabolism
Effector: Glucosamine-6-phosphate
Regulator family: RF00234
Regulog: glmS - Deinococcus-Thermus

Regulated operons:
Operon glmS
  Element: ACACAAACGGGAAGC... at -249 (score 26.6)
  glmS (Dgeo_0010): Glucosamine--fructose-6-phosphate aminotransferase [isomerizing] (EC 2.6.1.16)
